RHEA:28490: K(+)(in) + H(+)(in) = K(+)(out) + H(+)(out) (part 2 of 2)

Left side:
- K(+) [potassium(1+)] (inside): CHEBI:29103; formula K, charge 1; SMILES [K+]
- H(+) [hydron] (inside): CHEBI:15378; formula H, charge 1; SMILES [H+]
Right side:
- K(+) [potassium(1+)] (outside): CHEBI:29103; formula K, charge 1; SMILES [K+]
- H(+) [hydron] (outside): CHEBI:15378; formula H, charge 1; SMILES [H+]
Reaction SMILES (left to right): [K+].[H+]>>[K+].[H+]
Status: approved, transport across a membrane, chemically balanced.
Gene Ontology function: GO:0015387 potassium:proton symporter activity
Cross-references: EcoCyc TRANS-RXN-3; MetaCyc TRANS-RXN-3

- Legionella pneumophila (strain Lens): kup3, Probable potassium transport system protein Kup 3 (Q5WU69; physiological direction right-to-left; by sequence model); kup2, Probable potassium transport system protein Kup 2 (Q5WUW3; physiological direction right-to-left; by sequence model); kup1, Probable potassium transport system protein Kup 1 (Q5WXA2; physiological direction right-to-left; by sequence model)
- Legionella pneumophila (strain Paris): kup3, Probable potassium transport system protein Kup 3 (Q5X2E7; physiological direction right-to-left; by sequence model); kup2, Probable potassium transport system protein Kup 2 (Q5X3H2; physiological direction right-to-left; by sequence model); kup1, Probable potassium transport system protein Kup 1 (Q5X5Y0; physiological direction right-to-left; by sequence model)
- Legionella pneumophila subsp. pneumophila (strain Philadelphia 1 / ATCC 33152 / DSM 7513): kup3, Probable potassium transport system protein Kup 3 (Q5ZSY2; physiological direction right-to-left; by sequence model); kup2, Probable potassium transport system protein Kup 2 (Q5ZTN5; physiological direction right-to-left; by sequence model); kup1, Probable potassium transport system protein Kup 1 (Q5ZW98; physiological direction right-to-left; by sequence model)
- Leuconostoc mesenteroides subsp. mesenteroides (strain ATCC 8293 / DSM 20343 / BCRC 11652 / CCM 1803 / JCM 6124 / NCDO 523 / NBRC 100496 / NCIMB 8023 / NCTC 12954 / NRRL B-1118 / 37Y): kup, Probable potassium transport system protein Kup (Q03XG1; physiological direction right-to-left; by sequence model)
- Levilactobacillus brevis (strain ATCC 367 / BCRC 12310 / CIP 105137 / JCM 1170 / LMG 11437 / NCIMB 947 / NCTC 947) (Lactobacillus brevis): kup, Probable potassium transport system protein Kup (Q03S07; physiological direction right-to-left; by sequence model)
- Ligilactobacillus salivarius (strain UCC118) (Lactobacillus salivarius): kup, Probable potassium transport system protein Kup (Q1WSN8; physiological direction right-to-left; by sequence model)
- Mesorhizobium japonicum (strain LMG 29417 / CECT 9101 / MAFF 303099) (Mesorhizobium loti (strain MAFF 303099)): kup2, Probable potassium transport system protein Kup 2 (Q98KL7; physiological direction right-to-left; by sequence model); kup1, Probable potassium transport system protein Kup 1 (Q98KL8; physiological direction right-to-left; by sequence model)
- Methanosarcina acetivorans (strain ATCC 35395 / DSM 2834 / JCM 12185 / C2A): kup, Probable potassium transport system protein Kup (Q8TL61; physiological direction right-to-left; by sequence model)
- Methanosarcina barkeri (strain Fusaro / DSM 804): kup, Probable potassium transport system protein Kup (Q465T0; physiological direction right-to-left; by sequence model)
- Methanospirillum hungatei JF-1 (strain ATCC 27890 / DSM 864 / NBRC 100397 / JF-1): kup, Probable potassium transport system protein Kup (Q2FQC0; physiological direction right-to-left; by sequence model)
- Methylibium petroleiphilum (strain ATCC BAA-1232 / LMG 22953 / PM1): kup, Probable potassium transport system protein Kup (A2SC47; physiological direction right-to-left; by sequence model)
- Methylococcus capsulatus (strain ATCC 33009 / NCIMB 11132 / Bath): kup, Probable potassium transport system protein Kup (Q60A92; physiological direction right-to-left; by sequence model)
- Myxococcus xanthus (strain DK1622): kup, Probable potassium transport system protein Kup (Q1DFF8; physiological direction right-to-left; by sequence model)
- Nitrobacter hamburgensis (strain DSM 10229 / NCIMB 13809 / X14): kup, Probable potassium transport system protein Kup (Q1QN78; physiological direction right-to-left; by sequence model)
- Nitrobacter winogradskyi (strain ATCC 25391 / DSM 10237 / CIP 104748 / NCIMB 11846 / Nb-255): kup, Probable potassium transport system protein Kup (Q3ST91; physiological direction right-to-left; by sequence model)
- Nitrosomonas eutropha (strain DSM 101675 / C91 / Nm57): kup, Probable potassium transport system protein Kup (Q0AIM8; physiological direction right-to-left; by sequence model)
- Nitrosospira multiformis (strain ATCC 25196 / NCIMB 11849 / C 71): kup, Probable potassium transport system protein Kup (Q2YCL2; physiological direction right-to-left; by sequence model)
- Novosphingobium aromaticivorans (strain ATCC 700278 / DSM 12444 / CCUG 56034 / CIP 105152 / NBRC 16084 / F199): kup2, Probable potassium transport system protein Kup 2 (Q2G870; physiological direction right-to-left; by sequence model); kup1, Probable potassium transport system protein Kup 1 (Q2G8I5; physiological direction right-to-left; by sequence model)
- Paraburkholderia xenovorans (strain LB400): kup, Probable potassium transport system protein Kup (Q13X42; physiological direction right-to-left; by sequence model)
- Paracidovorax citrulli (strain AAC00-1) (Acidovorax citrulli): kup, Probable potassium transport system protein Kup (A1TVU0; physiological direction right-to-left; by sequence model)
- Paramagnetospirillum magneticum (strain ATCC 700264 / AMB-1) (Magnetospirillum magneticum): kup2, Probable potassium transport system protein Kup 2 (Q2W905; physiological direction right-to-left; by sequence model); kup1, Probable potassium transport system protein Kup 1 (Q2W906; physiological direction right-to-left; by sequence model)
- Pectobacterium atrosepticum (strain SCRI 1043 / ATCC BAA-672) (Erwinia carotovora subsp. atroseptica): kup, Low affinity potassium transport system protein Kup (Q6DB92; physiological direction right-to-left; by sequence model)
- Pectobacterium carotovorum subsp. carotovorum (strain PC1): kup, Low affinity potassium transport system protein Kup (C6DJF7; physiological direction right-to-left; by sequence model)
- Pelobacter propionicus (strain DSM 2379 / NBRC 103807 / OttBd1): kup, Probable potassium transport system protein Kup (A1ALM1; physiological direction right-to-left; by sequence model)
- Polaromonas naphthalenivorans (strain CJ2): kup, Probable potassium transport system protein Kup (A1VTR7; physiological direction right-to-left; by sequence model)
- Polaromonas sp. (strain JS666 / ATCC BAA-500): kup2, Probable potassium transport system protein Kup 2 (Q122S7; physiological direction right-to-left; by sequence model); kup1, Probable potassium transport system protein Kup 1 (Q123Z8; physiological direction right-to-left; by sequence model)
- Polynucleobacter asymbioticus (strain DSM 18221 / CIP 109841 / QLW-P1DMWA-1) (Polynucleobacter necessarius subsp. asymbioticus): kup, Probable potassium transport system protein Kup (A4SYW3; physiological direction right-to-left; by sequence model)
- Pseudomonas aeruginosa (strain ATCC 15692 / DSM 22644 / CIP 104116 / JCM 14847 / LMG 12228 / 1C / PRS 101 / PAO1): kup, Probable potassium transport system protein Kup (Q9I540; physiological direction right-to-left; by sequence model)
- Pseudomonas aeruginosa (strain LESB58): kup, Probable potassium transport system protein Kup (B7UY17; physiological direction right-to-left; by sequence model)
- Pseudomonas aeruginosa (strain UCBPP-PA14): kup, Probable potassium transport system protein Kup (Q02I77; physiological direction right-to-left; by sequence model)
- Pseudomonas entomophila (strain DSM 28517 / CCUG 61470 / CECT 7985 / L48): kup, Probable potassium transport system protein Kup (Q1I6D2; physiological direction right-to-left; by sequence model)
- Pseudomonas fluorescens (strain ATCC BAA-477 / NRRL B-23932 / Pf-5): kup, Probable potassium transport system protein Kup (Q4KHA4; physiological direction right-to-left; by sequence model)
- Pseudomonas fluorescens (strain Pf0-1): kup, Probable potassium transport system protein Kup (Q3KH21; physiological direction right-to-left; by sequence model)
- Pseudomonas fluorescens (strain SBW25): kup, Probable potassium transport system protein Kup (C3KDR5; physiological direction right-to-left; by sequence model)
- Pseudomonas paraeruginosa (strain DSM 24068 / PA7) (Pseudomonas aeruginosa (strain PA7)): kup, Probable potassium transport system protein Kup (A6VA56; physiological direction right-to-left; by sequence model)
- Pseudomonas putida (strain ATCC 47054 / DSM 6125 / CFBP 8728 / NCIMB 11950 / KT2440): kup, Probable potassium transport system protein Kup (Q88NK7; physiological direction right-to-left; by sequence model)
- Pseudomonas putida (strain ATCC 700007 / DSM 6899 / JCM 31910 / BCRC 17059 / LMG 24140 / F1): kup, Probable potassium transport system protein Kup (A5VZT0; physiological direction right-to-left; by sequence model)
- Pseudomonas putida (strain GB-1): kup, Probable potassium transport system protein Kup (B0KTK9; physiological direction right-to-left; by sequence model)
- Pseudomonas putida (strain W619): kup, Probable potassium transport system protein Kup (B1JD87; physiological direction right-to-left; by sequence model)
- Pseudomonas savastanoi pv. phaseolicola (strain 1448A / Race 6) (Pseudomonas syringae pv. phaseolicola (strain 1448A / Race 6)): kup, Probable potassium transport system protein Kup (Q48FA9; physiological direction right-to-left; by sequence model)
- Pseudomonas syringae pv. syringae (strain B728a): kup, Probable potassium transport system protein Kup (Q4ZWM7; physiological direction right-to-left; by sequence model)
- Pseudomonas syringae pv. tomato (strain ATCC BAA-871 / DC3000): kup, Probable potassium transport system protein Kup (Q87Y19; physiological direction right-to-left; by sequence model)
- Ralstonia nicotianae (strain ATCC BAA-1114 / GMI1000) (Ralstonia solanacearum): kup1, Probable potassium transport system protein Kup 1 (Q8XR16; physiological direction right-to-left; by sequence model); kup2, Probable potassium transport system protein Kup 2 (Q8XYY5; physiological direction right-to-left; by sequence model)
- Rhizobium etli (strain ATCC 51251 / DSM 11541 / JCM 21823 / NBRC 15573 / CFN 42): kup3, Probable potassium transport system protein Kup 3 (Q2K2I9; physiological direction right-to-left; by sequence model); kup2, Probable potassium transport system protein Kup 2 (Q2K711; physiological direction right-to-left; by sequence model); kup1, Probable potassium transport system protein Kup 1 (Q2KBW4; physiological direction right-to-left; by sequence model)
- Rhizobium johnstonii (strain DSM 114642 / LMG 32736 / 3841) (Rhizobium leguminosarum bv. viciae): kup3, Probable potassium transport system protein Kup 3 (Q1M651; physiological direction right-to-left; by sequence model); kup2, Probable potassium transport system protein Kup 2 (Q1MEX2; physiological direction right-to-left; by sequence model); kup1, Probable potassium transport system protein Kup 1 (Q1MKT5; physiological direction right-to-left; by sequence model)
- Rhizobium meliloti (strain 1021) (Ensifer meliloti) (Sinorhizobium meliloti): kup1, Probable potassium transport system protein Kup 1 (Q92RN0; physiological direction right-to-left; by sequence model); kup2, Probable potassium transport system protein Kup 2 (Q92Y93; physiological direction right-to-left; by sequence model)
- Rhizobium rhizogenes (Agrobacterium rhizogenes): kup, Probable potassium transport system protein Kup (Q9F5A5; physiological direction right-to-left; by sequence model)
- Rhizobium rhizogenes (strain K84 / ATCC BAA-868) (Agrobacterium radiobacter): kup, Probable potassium transport system protein Kup (B9JA25; physiological direction right-to-left; by sequence model)
- Rhizobium tropici: kup, Probable potassium transport system protein Kup (Q93S26; physiological direction right-to-left; by similarity)
- Rhizorhabdus wittichii (strain DSM 6014 / CCUG 31198 / JCM 15750 / NBRC 105917 / EY 4224 / RW1) (Sphingomonas wittichii): kup1, Probable potassium transport system protein Kup 1 (A5V2F7; physiological direction right-to-left; by sequence model); kup2, Probable potassium transport system protein Kup 2 (A5V804; physiological direction right-to-left; by sequence model)
- Rhodococcus jostii (strain RHA1): kup, Probable potassium transport system protein Kup (Q0SIZ9; physiological direction right-to-left; by sequence model)
- Rhodopseudomonas palustris (strain ATCC BAA-98 / CGA009): kup1, Probable potassium transport system protein Kup 1 (Q6N5F2; physiological direction right-to-left; by sequence model); kup2, Probable potassium transport system protein Kup 2 (Q6N5G6; physiological direction right-to-left; by sequence model); kup3, Probable potassium transport system protein Kup 3 (Q6N893; physiological direction right-to-left; by sequence model)
- Rhodopseudomonas palustris (strain BisA53): kup2, Probable potassium transport system protein Kup 2 (Q07Q28; physiological direction right-to-left; by sequence model); kup1, Probable potassium transport system protein Kup 1 (Q07Q80; physiological direction right-to-left; by sequence model)
- Rhodopseudomonas palustris (strain BisB18): kup2, Probable potassium transport system protein Kup 2 (Q216N0; physiological direction right-to-left; by sequence model); kup1, Probable potassium transport system protein Kup 1 (Q217M1; physiological direction right-to-left; by sequence model)
- Rhodopseudomonas palustris (strain BisB5): kup2, Probable potassium transport system protein Kup 2 (Q135T0; physiological direction right-to-left; by sequence model); kup1, Probable potassium transport system protein Kup 1 (Q136R8; physiological direction right-to-left; by sequence model)
- Rhodopseudomonas palustris (strain HaA2): kup, Probable potassium transport system protein Kup (Q2IX43; physiological direction right-to-left; by sequence model)
- Salmonella agona (strain SL483): kup, Low affinity potassium transport system protein Kup (B5EZ13; physiological direction right-to-left; by sequence model)
- Salmonella arizonae (strain ATCC BAA-731 / CDC346-86 / RSK2980): kup, Low affinity potassium transport system protein Kup (A9MJQ3; physiological direction right-to-left; by sequence model)
- Salmonella choleraesuis (strain SC-B67): kup, Low affinity potassium transport system protein Kup (Q57HW3; physiological direction right-to-left; by sequence model)
- Salmonella dublin (strain CT_02021853): kup, Low affinity potassium transport system protein Kup (B5FN50; physiological direction right-to-left; by sequence model)
- Salmonella enteritidis PT4 (strain P125109): kup, Low affinity potassium transport system protein Kup (B5QVE7; physiological direction right-to-left; by sequence model)
- Salmonella gallinarum (strain 287/91 / NCTC 13346): kup, Low affinity potassium transport system protein Kup (B5RFU8; physiological direction right-to-left; by sequence model)
- Salmonella heidelberg (strain SL476): kup, Low affinity potassium transport system protein Kup (B4TAY9; physiological direction right-to-left; by sequence model)
- Salmonella newport (strain SL254): kup, Low affinity potassium transport system protein Kup (B4SYE8; physiological direction right-to-left; by sequence model)
- Salmonella paratyphi A (strain AKU_12601): kup, Low affinity potassium transport system protein Kup (B5BIQ1; physiological direction right-to-left; by sequence model)
- Salmonella paratyphi A (strain ATCC 9150 / SARB42): kup, Low affinity potassium transport system protein Kup (Q5PJX7; physiological direction right-to-left; by sequence model)
- Salmonella paratyphi B (strain ATCC BAA-1250 / SPB7): kup, Low affinity potassium transport system protein Kup (A9MXC4; physiological direction right-to-left; by sequence model)
- Salmonella paratyphi C (strain RKS4594): kup, Low affinity potassium transport system protein Kup (C0Q2P7; physiological direction right-to-left; by sequence model)
- Salmonella schwarzengrund (strain CVM19633): kup, Low affinity potassium transport system protein Kup (B4TN48; physiological direction right-to-left; by sequence model)
- Salmonella typhi: kup, Low affinity potassium transport system protein Kup (Q8Z2R2; physiological direction right-to-left; by sequence model)
- Salmonella typhimurium (strain LT2 / SGSC1412 / ATCC 700720): kup, Low affinity potassium transport system protein Kup (Q8ZKW1; physiological direction right-to-left; by sequence model)
- Shigella boydii serotype 18 (strain CDC 3083-94 / BS512): kup, Low affinity potassium transport system protein Kup (B2TU32; physiological direction right-to-left; by sequence model)
- Shigella boydii serotype 4 (strain Sb227): kup, Low affinity potassium transport system protein Kup (Q31UM6; physiological direction right-to-left; by sequence model)
- Shigella dysenteriae serotype 1 (strain Sd197): kup, Low affinity potassium transport system protein Kup (Q329T6; physiological direction right-to-left; by sequence model)
- Shigella flexneri: kup, Low affinity potassium transport system protein Kup (Q83PJ2; physiological direction right-to-left; by sequence model)
- Shigella flexneri serotype 5b (strain 8401): kup, Low affinity potassium transport system protein Kup (Q0SYU9; physiological direction right-to-left; by sequence model)
- Shigella sonnei (strain Ss046): kup, Low affinity potassium transport system protein Kup (Q3YVL0; physiological direction right-to-left; by sequence model)
- Sinorhizobium medicae (strain WSM419) (Ensifer medicae): kup1, Probable potassium transport system protein Kup 1 (A6U6M1; physiological direction right-to-left; by sequence model); kup2, Probable potassium transport system protein Kup 2 (A6UM20; physiological direction right-to-left; by sequence model); kup3, Probable potassium transport system protein Kup 3 (A6UMS8; physiological direction right-to-left; by sequence model)
- Sodalis glossinidius (strain morsitans): kup, Low affinity potassium transport system protein Kup (Q2NQ98; physiological direction right-to-left; by sequence model)
- Sphingopyxis alaskensis (strain DSM 13593 / LMG 18877 / RB2256) (Sphingomonas alaskensis): kup, Probable potassium transport system protein Kup (Q1GSZ7; physiological direction right-to-left; by sequence model)
- Streptococcus agalactiae serotype III (strain NEM316): kup, Probable potassium transport system protein Kup (Q8E575; physiological direction right-to-left; by sequence model)
- Streptococcus agalactiae serotype Ia (strain ATCC 27591 / A909 / CDC SS700): kup, Probable potassium transport system protein Kup (Q3K107; physiological direction right-to-left; by sequence model)
- Streptococcus agalactiae serotype V (strain ATCC BAA-611 / 2603 V/R): kup, Probable potassium transport system protein Kup (Q8DZL1; physiological direction right-to-left; by sequence model)
- Streptococcus equi subsp. equi (strain 4047): kup, Probable potassium transport system protein Kup (C0M958; physiological direction right-to-left; by sequence model)
- Streptococcus equi subsp. zooepidemicus (strain H70): kup, Probable potassium transport system protein Kup (C0MCV2; physiological direction right-to-left; by sequence model)
- Streptococcus equi subsp. zooepidemicus (strain MGCS10565): kup, Probable potassium transport system protein Kup (B4U1Z7; physiological direction right-to-left; by sequence model)
- Streptococcus pyogenes serotype M1: kup, Probable potassium transport system protein Kup (Q99Z39; physiological direction right-to-left; by sequence model)
- Streptococcus pyogenes serotype M12 (strain MGAS9429): kup, Probable potassium transport system protein Kup (Q1JL33; physiological direction right-to-left; by sequence model)
- Streptococcus pyogenes serotype M18 (strain MGAS8232): kup, Probable potassium transport system protein Kup (Q8P0C8; physiological direction right-to-left; by sequence model)
- Streptococcus pyogenes serotype M2 (strain MGAS10270): kup, Probable potassium transport system protein Kup (Q1JG56; physiological direction right-to-left; by sequence model)
- Streptococcus pyogenes serotype M28 (strain MGAS6180): kup, Probable potassium transport system protein Kup (Q48SQ3; physiological direction right-to-left; by sequence model)
- Streptococcus pyogenes serotype M3 (strain ATCC BAA-595 / MGAS315): kup, Probable potassium transport system protein Kup (P0DB56; physiological direction right-to-left; by sequence model)
- Streptococcus pyogenes serotype M3 (strain SSI-1): kup, Probable potassium transport system protein Kup (P0DB57; physiological direction right-to-left; by sequence model)
- Streptococcus pyogenes serotype M4 (strain MGAS10750): kup, Probable potassium transport system protein Kup (Q1J5X4; physiological direction right-to-left; by sequence model)
- Streptococcus pyogenes serotype M49 (strain NZ131): kup, Probable potassium transport system protein Kup (B5XM58; physiological direction right-to-left; by sequence model)
- Streptococcus pyogenes serotype M5 (strain Manfredo): kup, Probable potassium transport system protein Kup (A2RDW5; physiological direction right-to-left; by sequence model)
- Streptococcus pyogenes serotype M6 (strain ATCC BAA-946 / MGAS10394): kup, Probable potassium transport system protein Kup (Q5XB99; physiological direction right-to-left; by sequence model)
- Syntrophobacter fumaroxidans (strain DSM 10017 / MPOB): kup1, Probable potassium transport system protein Kup 1 (A0LJ91; physiological direction right-to-left; by sequence model); kup2, Probable potassium transport system protein Kup 2 (A0LP92; physiological direction right-to-left; by sequence model)
- Thermosynechococcus vestitus (strain NIES-2133 / IAM M-273 / BP-1): kup, Probable potassium transport system protein Kup (Q8DHB0; physiological direction right-to-left; by sequence model)
- Thiobacillus denitrificans (strain ATCC 25259 / T1): kup, Probable potassium transport system protein Kup (Q3SH71; physiological direction right-to-left; by sequence model)
- Tolumonas auensis (strain DSM 9187 / NBRC 110442 / TA 4): kup, Probable potassium transport system protein Kup (C4L981; physiological direction right-to-left; by sequence model)
- Trichlorobacter lovleyi (strain ATCC BAA-1151 / DSM 17278 / SZ) (Geobacter lovleyi): kup, Probable potassium transport system protein Kup (B3EAP8; physiological direction right-to-left; by sequence model)
- Verminephrobacter eiseniae (strain EF01-2): kup, Probable potassium transport system protein Kup (A1WHB4; physiological direction right-to-left; by sequence model)
- Vibrio cholerae serotype O1 (strain ATCC 39315 / El Tor Inaba N16961): kup, Probable potassium transport system protein Kup (Q9KM59; physiological direction right-to-left; by sequence model)
- Vibrio cholerae serotype O1 (strain ATCC 39541 / Classical Ogawa 395 / O395): kup, Probable potassium transport system protein Kup (A5F0D8; physiological direction right-to-left; by sequence model)
- Vibrio cholerae serotype O1 (strain M66-2): kup, Probable potassium transport system protein Kup (C3LVE6; physiological direction right-to-left; by sequence model)
- Wigglesworthia glossinidia brevipalpis: kup, Low affinity potassium transport system protein Kup (Q8D1U8; physiological direction right-to-left; by sequence model)
- Xanthobacter versatilis: kup, Probable potassium transport system protein Kup (A7IBQ1; physiological direction right-to-left; by sequence model)
- Xanthomonas campestris pv. campestris (strain 8004): kup, Probable potassium transport system protein Kup (Q4UXL9; physiological direction right-to-left; by sequence model)
- Xanthomonas campestris pv. campestris (strain ATCC 33913 / DSM 3586 / NCPPB 528 / LMG 568 / P 25): kup, Probable potassium transport system protein Kup (Q8P6E6; physiological direction right-to-left; by sequence model)
- Xanthomonas citri pv. citri (strain 306): kup, Probable potassium transport system protein Kup (Q8PHV1; physiological direction right-to-left; by sequence model)
- Xanthomonas euvesicatoria pv. vesicatoria (strain 85-10) (Xanthomonas campestris pv. vesicatoria): kup, Probable potassium transport system protein Kup (Q3BQF3; physiological direction right-to-left; by sequence model)
- Xanthomonas oryzae pv. oryzae (strain KACC10331 / KXO85): kup, Probable potassium transport system protein Kup (Q5H2A5; physiological direction right-to-left; by sequence model)
- Xanthomonas oryzae pv. oryzae (strain MAFF 311018): kup, Probable potassium transport system protein Kup (Q2P576; physiological direction right-to-left; by sequence model)
- Xylella fastidiosa (strain 9a5c): kup, Probable potassium transport system protein Kup (Q9PC78; physiological direction right-to-left; by sequence model)
- Xylella fastidiosa (strain Temecula1 / ATCC 700964): kup, Probable potassium transport system protein Kup (Q87D01; physiological direction right-to-left; by sequence model)
- Yersinia enterocolitica serotype O:8 / biotype 1B (strain NCTC 13174 / 8081): kup, Low affinity potassium transport system protein Kup (A1JHR6; physiological direction right-to-left; by sequence model)
- Yersinia pestis: kup, Low affinity potassium transport system protein Kup (Q8ZJT0; physiological direction right-to-left; by sequence model)
- Yersinia pestis (strain Pestoides F): kup, Low affinity potassium transport system protein Kup (A4TSH8; physiological direction right-to-left; by sequence model)
- Yersinia pestis bv. Antiqua (strain Angola): kup, Low affinity potassium transport system protein Kup (A9QYG6; physiological direction right-to-left; by sequence model)
- Yersinia pestis bv. Antiqua (strain Antiqua): kup, Low affinity potassium transport system protein Kup (Q1CC44; physiological direction right-to-left; by sequence model)
- Yersinia pestis bv. Antiqua (strain Nepal516): kup, Low affinity potassium transport system protein Kup (Q1CNU1; physiological direction right-to-left; by sequence model)
- Yersinia pseudotuberculosis serotype I (strain IP32953): kup, Low affinity potassium transport system protein Kup (Q66GH5; physiological direction right-to-left; by sequence model)
- Yersinia pseudotuberculosis serotype IB (strain PB1/+): kup, Low affinity potassium transport system protein Kup (B2K7I6; physiological direction right-to-left; by sequence model)
- Yersinia pseudotuberculosis serotype O:1b (strain IP 31758): kup, Low affinity potassium transport system protein Kup (A7FCN2; physiological direction right-to-left; by sequence model)
- Yersinia pseudotuberculosis serotype O:3 (strain YPIII): kup, Low affinity potassium transport system protein Kup (B1JR26; physiological direction right-to-left; by sequence model)
- Zymomonas mobilis subsp. mobilis (strain ATCC 31821 / ZM4 / CP4): kup, Probable potassium transport system protein Kup (Q5NN77; physiological direction right-to-left; by sequence model)

Literature: PMID:32005818, PMID:24519967
